Alpha-ribazole biosynthesis in Chlorobium chlorochromatii (strain CaD3)

Class: Nucleoside biosynthesis

Sub-pathway: alpha-ribazole from 5,6-dimethylbenzimidazole
Step 1 of 2: Nicotinate-nucleotide--dimethylbenzimidazole phosphoribosyltransferase, gene cobT (Cag_1058), UniProt Q3ARQ5, EC 2.4.2.21
  5,6-dimethylbenzimidazole + nicotinate beta-D-ribonucleotide = alpha-ribazole 5'-phosphate + nicotinate + H(+) [RHEA:11196]
  Function: Catalyzes the synthesis of alpha-ribazole-5'-phosphate from nicotinate mononucleotide (NAMN) and 5,6-dimethylbenzimidazole (DMB).
  Evidence for the pathway: by sequence model
